Relations of Homo sapiens ZNF32 in Comparative Toxicogenomics Database, through Pathway Commons
Gene-to-gene relations here were derived automatically, often by joining two papers through a shared chemical. They need not mean that one gene acts on the other.

ZNF32 has its expression controlled by INS [PMID 28628672].
ZNF32 is affected by (-)-epigallocatechin 3-gallate [PMID 22079256]; 17beta-estradiol [PMID 23019147]; 2-methylcholine [PMID 21179406]; 3-isobutyl-1-methyl-7H-xanthine [PMID 28628672]; N(alpha)-methyl-L-tryptophan [PMID 31054353]; Resveratrol [PMID 23557933]; Zinc deficiency [PMID 22171008]; atrazine [PMID 22378314]; benzo[a]pyrene [PMID 27901495]; bisphenol A [PMID 28628672]; chromium(6+) [PMID 30690063]; cisplatin [PMID 27392435]; cyclosporin A [PMID 27989131]; dexamethasone [PMID 28628672]; dicrotophos [PMID 28302478]; dioxygen [PMID 24236059]; doxorubicin [PMID 29803840]; indometacin [PMID 28628672]; leflunomide [PMID 28988120]; potassium chromate [PMID 22079256, 22714537]; sunitinib [PMID 31533062]; temozolomide [PMID 31758290].